Ortholog: teichoic acid glycerol-phosphate primase
KEGG ortholog K21285
Symbol: tagB, tarB
EC: 2.7.8.44

Reactions catalysed
  CDP-glycerol + N-Acetyl-beta-D-mannosaminyl-1,4-N-acetyl-D-glucosaminyldiphosphoundecaprenol <=> CMP + 4-O-[(2R)-1-Glycerophospho]-N-acetyl-beta-D-mannosaminyl-(1->4)-N-acetyl-alpha-D-glucosaminyl-diphospho-ditrans,octacis-undecaprenol (R11558)
  CDP-glycerol + N-Acetyl-beta-D-mannosaminyl-(1->4)-N-acetyl-alpha-D-glucosaminyl-diphospho-ditrans,octacis-undecaprenol <=> CMP + 4-O-[(2R)-1-Glycerophospho]-N-acetyl-beta-D-mannosaminyl-(1->4)-N-acetyl-alpha-D-glucosaminyl-diphospho-ditrans,octacis-undecaprenol (R12860)

Pathways
  Teichoic acid biosynthesis (map00552)

Functional classification
  Enzymes > 2. Transferases > 2.7  Transferring phosphorus-containing groups > 2.7.8  Transferases for other substituted phosphate groups > 2.7.8.44  teichoic acid glycerol-phosphate primase

Genes in model organisms
  Bacillus subtilis subsp. subtilis 168: tagB

Cross-references
  COG: COG1887

References
  Brown S et al. A revised pathway proposed for Staphylococcus aureus wall teichoic acid biosynthesis based on in vitro reconstitution of the intracellular steps. Chem Biol 15:12-21 (2008) doi:10.1016/j.chembiol.2007.11.011
  Bhavsar AP et al. The TagB protein in Bacillus subtilis 168 is an intracellular peripheral membrane protein that can incorporate glycerol phosphate onto a membrane-bound acceptor in vitro. J Biol Chem 280:36691-700 (2005) doi:10.1074/jbc.M507154200
